Curated chemical-gene interactions, Comparative Toxicogenomics Database
Organism: Rattus norvegicus

The compound results in increased activity of protein:
- Nr1i2 (PMID 19249324)

The compound affects the activity of protein:
- Scn10a (PMID 19766671)

Interactions in context:
- the compound affects the reaction [[SCN2B protein co-treated with SCN1B protein co-treated with SCN8A protein mutant form] results in increased transport of Sodium] (PMID 22465659)

Effects on cell and tissue processes:
- the compound affects calcium ion homeostasis, in Cerebral Cortex, Microsomes (PMID 30056177)
- Thapsigargin inhibits the reaction [the compound affects calcium ion homeostasis], in Cerebral Cortex, Microsomes (PMID 30056177)

Compound: bioallethrin (MeSH C018465)
